Regulon: AphA regulon
Species: Vibrio vulnificus MO6-24/O
Database: CollecTF
Regulator gene: Q7MMB6

Activated targets (1):
- VVMO6_02440: site CTATTCATAGGGATGAATAC at NC_014965.1:2621953-2621972, DNAse footprinting, EMSA, Primer Extension assay, qRT-PCR [RNA], PMID 24535746
